Increased, differentiation to ovaries leads to Increased, phenotypic female-biased sex ratio
Key event relationship 3774, AOP-Wiki
Upstream event: Increased, differentiation to ovaries
Downstream event: Increased, phenotypic female-biased sex ratio

Taxa (evidence): Animals (moderate)
Life stages: Development (moderate)
Sex: Female (high), Mixed (moderate)

Part of:
- Activation, estrogen receptor alpha leads to increased, phenotypic female-biased sex ratio via increased, differentiation to ovaries (AOP 641)

Description:
Ovaries are female organs responsible for producing eggs and secreting hormones that regulate development and reproduction. When proportionally more individuals in a population are phenotypic females per development of ovaries, an increased female-biased sex ratio occurs.

Evidence collection:
This Key Event Relationship was part of an Environmental Protection Agency effort to develop AOPs that establish scientifically supported causal linkages between alternative endpoints measured using new approach methodologies (NAMs) and guideline apical endpoints measured in Tier 1 and Tier 2 test guidelines (U.S. EPA, 2025) employed by the Endocrine Disruptor Screening Program (EDSP). A series of key events that represent significant, measurable, milestones connecting molecular initiation to apical endpoints indicative of adversity were identified based on scientific review articles and empirical studies. Additionally, scientific evidence supporting the causal relationships between each pair of key events was assembled and evaluated. The present effort focused primarily on empirical studies with fish.
Empirical studies are focused on increased development of ovaries and resulting increased female-biased sex ratio, in support of development of AOP 641. Authors determined that as ovaries are female organs, relative increase in numbers of phenotypic females in a population will result in an increased female-biased sex ratio.
Following initial human effort AOP development, artificial Intelligence (AI)-assisted literature search and synthesis, using EPA-AI GPT5, was used to identify additional literature, and draft Uncertainties and Inconsistencies content of this KER page. Additionally, EPA-AI GPT5 was also used to check for additional text improvement in other sections. All content generated through this process were reviewed and verified by the KER author against literature sources, prior to inclusion.

Biological plausibility:
Sex ratio is determined by the proportion of females to males in a population. Development of more organisms with ovaries will lead to a phenotypic female-biased sex ratio.

Empirical evidence:
In fish husbandry, long-standing practice has demonstrated that adding estrogens during development can increase the number of individuals that develop ovaries, of interest when females achieve greater growth than males (in many fish species per review by Piferrer, 2001). Similarly exposure to endocrine disrupting compounds during development can result in an increased number of fish that develop ovaries as seen in sex ratios (in many fish species per review by Dang and Kienzler, 2019).

Uncertainties and inconsistencies:
- Methodology for determining phenotypic females.
- Ideally, standard histology techniques should be used to determine whether organisms are phenotypic females based on observation of ovaries and oocytes rather than relying on secondary sex characteristics which can more frequently lead to incorrect classification (OECD, 2011; Dang and Kenzler, 2019).
- Sex reversal in fish.
- Sex ratio should be determined immediately at the end of stressor exposure, as sex ratios determined after depuration in clean water may allow time for sex reversal due to gonad plasticity in teleost fish (Dang and Kenzler, 2019; Nagahama et al., 2021).

Taxonomic applicability:
Life Stage: Development.
Sex: Applies to females, with some mixed genders observed.
Taxonomic: Animals.

References:
Dang Z, Kienzler A. 2019. Changes in fish sex ratio as a basis for regulating endocrine disruptors. Environment International 130: 104928.
Nagahama Y, Chakraborty T, Paul-Prasanth B, Ohta K, Nakamura M. 2021. Sex determination, gonadal sex differentiation, and plasticity in vertebrate species. Physiological Reviews 101(3): 1237-1308.
Organisation for Economic Co-operation and Development. 2011. Test no. 234:
fish sexual development test. https://doi.org/10.1787/9789264122369-en (retrieved 24 June 2026).
Piferrer F. 2001. Endocrine sex control strategies for the feminization of teleost fish. Aquaculture 197: 229–281.
U.S. Environmental Protection Agency. 2025. EDSP Test Guidelines and Guidance Document. https://www.epa.gov/test-guidelines-pesticides-and-toxic-substances/edsp-test-guidelines-and-guidance-document (retrieved 25 July 2025).
Italics indicate edits from John Frisch April 2026. A full list of updates can be found in the Change Log on the View History page.